zgc:92184 (ZFIN:ZDB-GENE-040718-33)
Organism: Danio rerio
Type: Gene Ontology causal activity model

Annotated activities:
- gimap acts causally upstream of or within response to steroid hormone [expression pattern: PMID 28265462]
Other statements:
- gimap has no recorded location [no data found: GO_REF:0000015]